A drug group

[Class]
- Transporter substrate

Name of this drug group: SLC47A2 substrate
KEGG drug group DG03002

[Members]
- Procainamide
- D08421  Procainamide (INN)
- D00477  Procainamide hydrochloride (JP18/USP)  <JP/US>
- D11521  Lamivudine, nevirapine and zidovudine
- D10308  Baricitinib (JAN/USAN/INN)  <JP/US>
